Pathway figure: AMPK as a Potential Therapeutic Target for Intervertebral Disc Degeneration
Paper: AMPK as a Potential Therapeutic Target for Intervertebral Disc Degeneration. Zhen Wang, et al. Front Mol Biosci. 2021;8:789087. PMC8692877, F3
Possible Homo sapiens genes, matched automatically to the figure's text: ACACA, BMS1, ACACB, MTOR, PRKAA1, PRKAA2, PRKAB1, PRKAB2, PRKAG1, PRKAG2, PRKAG3, PPARGC1A, SIRT3

Caption: Role of AMPK in IDD. Currently, both destructive effect and protective effect of AMPK in IDD have been observed. Through the inhibiting of mTOR, AMPK promotes cell apoptosis along with cell senescence, suppresses cell proliferation and retards cell cycle progression in IVD cells. In contrast, mechanism for the protection of AMPK in IDD is complicated. Through the activation of ACC, AMPK suppresses oxidative stress, inflammation and ECM destruction in IVD cells. By modulating mTOR-ULK1 pathway, AMPK induces autophagy in IVD cells. SIRT1 is also involved in AMPK-mediated autophagy in IVD cells. Through the induction of autophagy, AMPK suppresses intrinsic apoptosis, senescence and ECM remodeling in IVD cells. Through the activation of PGC-1α and subsequent SIRT3, AMPK promotes mitophagy and inhibits oxidative stress and inflammation in IVD cells. By maintaining mitochondrial homeostasis, AMPK may protect IVD cells against intrinsic apoptosis, senescence and ECM destruction. AMPK: AMP-activated protein kinase; IDD: intervertebral disc degeneration; mTOR: mammalian target of rapamycin; IVD: intervertebral disc; ACC: acetyl-CoA carboxylase; ECM: extracellular matrix; ULK1: UNC-51-like kinase 1; SIRT1: sirtuin1; PGC-1α: peroxisome proliferator-activated receptor γ coactivator 1α; SIRT3: sirtuin 3.
